Relations of Homo sapiens TRPV3 in Comparative Toxicogenomics Database, through Pathway Commons
Pathway Commons computed the links between genes from records about chemicals. Many just mean that two genes share a chemical or a treatment in the cited papers.

TRPV3 changes the state of EGFR [PMID 32535744]; PIK3CA [PMID 32535744]; RELA [PMID 32535744].
TRPV3 is affected by 1,2-naphthoquinone [PMID 29658714]; 1,4-naphthoquinone [PMID 29658714]; 1-naphthol [PMID 29658714]; 17beta-estradiol [PMID 31614463]; 2,3,7,8-tetrachlorodibenzodioxine [PMID 23152189]; 2,3-Dicresol [PMID 29658714]; 2,4-di-tert-butylphenol [PMID 29658714]; 2,4-xylenol [PMID 29658714]; 2,5-xylenol [PMID 29658714]; 2,6-Dimethylphenol [PMID 29658714]; 2-Ethylphenol [PMID 29658714]; 2-Methoxy-4-methylphenol [PMID 29658714]; 2-cyclohexyl-2-phenylacetic acid 2-(diethylamino)ethyl ester [PMID 29658714]; 3,4-xylenol [PMID 29658714]; 3,5-xylenol [PMID 29658714]; 3-Ethylphenol [PMID 29658714]; 4-ethylphenol [PMID 29658714]; Aflatoxin B2 alpha [PMID 30157460]; Camphor [PMID 21353389]; Diallyl sulfide [PMID 36758788]; Manganese [PMID 17175027]; Thymol [PMID 16617338, 19135721]; aristolochic acid A [PMID 33212167]; benzo[a]pyrene [PMID 27901495, 30157460]; benzo[e]pyrene [PMID 30157460].
TRPV3 is affected by cannabidiol [PMID 33244087]; carvacrol [PMID 16617338, 19135721, 29658714]; diazinon [PMID 22964155]; eugenol; isopentenyl diphosphate [PMID 21353389]; manganese(II) chloride [PMID 17175027]; membrane transport modulator [PMID 29658714]; methapyrilene [PMID 30157460]; permethrin [PMID 37047231]; silicon dioxide [PMID 25895662]; sunitinib [PMID 31533062]; valproic acid [PMID 29154799].